Relations of Homo sapiens CIMAP1D in Comparative Toxicogenomics Database, through Pathway Commons

CIMAP1D is affected by Nor-9-carboxy-delta9-THC [PMID 30521419]; Resveratrol [PMID 23557933]; atrazine [PMID 22378314]; benzo[a]pyrene [PMID 27901495]; benzo[e]pyrene [PMID 30157460]; methapyrilene [PMID 30157460]; silicon dioxide [PMID 25895662]; sodium arsenite [PMID 29301061]; temozolomide [PMID 31758290]; valproic acid [PMID 29154799].